Lncpint mouse PMID:32080970
Organism: Mus musculus
Type: Gene Ontology causal activity model

Activities:
1. activity of Lncpint [mutant phenotype: PMID 32080970]
   is causally upstream of or within step 2 (response to oxidative stress) [mutant phenotype: PMID 32080970]

2. response to oxidative stress
   occurs in: neuron [PMID 32080970]

Gene products: Lncpint